# Multiprotein trafficking complex

Organism: Rattus norvegicus
Source: CORUM
Cell line: brain
Purification: coimmunoprecipitation; pull down
Reference: PMID 14960569

This macromolecular complex participates in trafficking and plasma membrane localization of Kir2 channels (PMID:14960569).

Subunits (5):
- Apba1 (amyloid beta precursor protein binding family A member 1): Amyloid beta A4 precursor protein-binding family A member 1
- Cask (calcium/calmodulin dependent serine protein kinase): Peripheral plasma membrane protein CASK
- Dlg1 (discs large MAGUK scaffold protein 1): Disks large homolog 1
- Kcnj12 (potassium inwardly-rectifying channel, subfamily J, member 12): ATP-sensitive inward rectifier potassium channel 12 
- Lin7c (lin-7 cell polarity scaffold C): Protein lin-7 homolog C

Synonyms: SAP97-CASK-VELI-MINT1 complex
Functions: cation transmembrane transporter activity; cation transport; channel activity; response to stimulus
